Organism: Homo sapiens

Complexes listed under this subunit:
1. [this subunit] x2 [PDB; PDB:6ydv]

Subunit: A4FUT8